Isopentenyl diphosphate biosynthesis via DXP pathway in Lachnoclostridium phytofermentans (strain ATCC 700394 / DSM 18823 / ISDg) (Clostridium phytofermentans)

Class: Isoprenoid biosynthesis

Sub-pathway: isopentenyl diphosphate from 1-deoxy-D-xylulose 5-phosphate
Step 1 of 6: 1-deoxy-D-xylulose 5-phosphate reductoisomerase, gene dxr (Cphy_2622), UniProt A9KMX2, EC 1.1.1.267
  1-deoxy-D-xylulose 5-phosphate + NADPH + H(+) => 2-C-methyl-D-erythritol 4-phosphate + NADP(+) [RHEA:13717]
  Cofactors: Mg(2+), Mn(2+)
  Function: Catalyzes the NADPH-dependent rearrangement and reduction of 1-deoxy-D-xylulose-5-phosphate (DXP) to 2-C-methyl-D-erythritol 4-phosphate (MEP).
  Evidence for the pathway: by sequence model
Step 2 of 6: 2-C-methyl-D-erythritol 4-phosphate cytidylyltransferase, gene ispD (Cphy_0353), UniProt A9KSU6, EC 2.7.7.60
  2-C-methyl-D-erythritol 4-phosphate + CTP + H(+) = 4-CDP-2-C-methyl-D-erythritol + diphosphate [RHEA:13429]
  Function: Catalyzes the formation of 4-diphosphocytidyl-2-C-methyl-D-erythritol from CTP and 2-C-methyl-D-erythritol 4-phosphate (MEP).
  Evidence for the pathway: by sequence model
Step 3 of 6: 4-diphosphocytidyl-2-C-methyl-D-erythritol kinase, gene ispE (Cphy_3793), UniProt A9KKE9, EC 2.7.1.148
  4-CDP-2-C-methyl-D-erythritol + ATP = 4-CDP-2-C-methyl-D-erythritol 2-phosphate + ADP + H(+) [RHEA:18437]
  Evidence for the pathway: by sequence model
